Curated chemical-gene interactions, Comparative Toxicogenomics Database
Organism: Homo sapiens

Effects on cell and tissue processes:
- the compound results in increased histamine secretion mediated by immunoglobulin, in Basophils (PMID 2441621)
- Nitrendipine inhibits the reaction [the compound results in increased histamine secretion mediated by immunoglobulin], in Basophils (PMID 2441621)

Compound: N-Formylmethionine (MeSH D009239)
